boldine
Rattus norvegicus, Comparative Toxicogenomics Database, MeSH C011686

Boldine results in increased expression of mRNA:
- Abcb11, Abcc2, Aqp8, Nr0b2, Nr1h4, Slc4a2, Ugt1a1 (PMID 25771127)

Boldine results in increased expression of protein:
- Abcb11 (PMID 25771127)

Boldine analog binds to protein:
- Drd1 (PMID 10785418)

Interactions in context:
- boldine inhibits the reaction [Carbon Tetrachloride results in increased expression of ACTA2 protein] (PMID 38500399)
- boldine inhibits the reaction [Carbon Tetrachloride results in decreased activity of CAT protein] (PMID 38500399)
- boldine analog inhibits the reaction [SCH 23390 binds to DRD1 protein] (PMID 10785418)
- boldine inhibits the reaction [Carbon Tetrachloride results in increased expression of GPT protein] (PMID 38500399)
- boldine inhibits the reaction [Carbon Tetrachloride results in increased expression of IL1B mRNA] (PMID 38500399)
- boldine inhibits the reaction [Carbon Tetrachloride results in increased expression of NFKB1 mRNA] (PMID 38500399)
- boldine inhibits the reaction [Carbon Tetrachloride results in increased expression of PTGS2 mRNA] (PMID 38500399)

Effects on cell and tissue processes:
- boldine inhibits the reaction [[Carbon Tetrachloride results in increased detection of oxidative stress] which results in increased abundance of Malondialdehyde], in Liver (PMID 38500399)
- boldine inhibits the reaction [Carbon Tetrachloride results in increased DNA catabolic process, endonucleolytic], in Liver (PMID 38500399)
- boldine inhibits the reaction [Carbon Tetrachloride results in increased leukocyte migration involved in inflammatory response], in Hepatocytes (PMID 38500399)
- boldine inhibits the reaction [Carbon Tetrachloride results in increased lipid droplet formation], in Hepatocytes (PMID 38500399)
- boldine inhibits the reaction [Carbon Tetrachloride results in decreased superoxide dismutase activity], in Liver (PMID 38500399)
